Regulon: NrdR regulon
Species: Listeria innocua Clip11262
Database: RegPrecise 3
Biological process: Deoxyribonucleotide biosynthesis
Effector: Deoxyribonucleotides
Regulator family: NrdR
Regulator locus tag: lin1597
Regulog: NrdR - Listeriaceae
Regulator type: Transcription factor
Regulation mode: repressor
Size: 6 genes in 2 operons
Method: comparative genomics reconstruction; positions are relative to the first gene's start codon

Regulated operons:
Operon nrdA-nrdB-lin2257-lin2256
  Sites: ACACTATAAGTAGTGG at -338 (score 4.3); ATACTATATATAGTAT at -176 (score 6)
  nrdA (lin2259): Ribonucleotide reductase of class Ia (aerobic), alpha subunit (EC 1.17.4.1)
  nrdB (lin2258): Ribonucleotide reductase of class Ia (aerobic), beta subunit (EC 1.17.4.1)
  lin2257: flavodoxin
  lin2256: thioredoxin
Operon nrdD-nrdG
  Sites: AAACTTTATCTTGTGT at -61 (score 4.5); ACACAATATATAGTTA at -29 (score 5.4)
  nrdD (lin0305): Ribonucleotide reductase of class III (anaerobic), large subunit (EC 1.17.4.2)
  nrdG (lin0306): Ribonucleotide reductase of class III (anaerobic), activating protein (EC 1.97.1.4)
